Type: protein
Organism: Homo sapiens

Targets:
- [this protein] up-regulates the activity of IRAK1 (indirect). PMID 14625308
- [this protein] up-regulates Inflammation (phenotype) (indirect). PMID 21304099
- [this protein] up-regulates the activity of NfKb-p65/p50 (complex) (indirect). PMID 9625767
- [this protein] up-regulates the activity of IL1RAP by binding. PMID 10854325
- [this protein] up-regulates the activity of MYD88 by binding. PMID 10217414
- [this protein] up-regulates the activity of JNK (protein family) by phosphorylation. PMID 9625767
- [this protein] up-regulates the activity of MAPK10 by phosphorylation. PMID 9625767
- [this protein] up-regulates the activity of MAPK8 by phosphorylation. PMID 9625767
- [this protein] up-regulates the activity of MAPK9 by phosphorylation. PMID 9625767

Regulator: IL1R1
Identifier: P14778
Protein name: Interleukin-1 receptor type 1